Organism: Escherichia coli K-12 MG1655
EC: 7.1.1.-
Location: Cell inner membrane; Multi-pass membrane protein
General function: Involved in oxidoreductase activity, acting on NADH or NADPH
Specific function: NDH-1 shuttles electrons from NADH, via FMN and iron- sulfur (Fe-S) centers, to quinones in the respiratory chain. The immediate electron acceptor for the enzyme in this species is believed to be ubiquinone. Couples the redox reaction to proton translocation (for every two electrons transferred, four hydrogen ions are translocated across the cytoplasmic membrane), and thus conserves the redox energy in a proton gradient

Reactions:
NADH + Quinone => NAD + Hydroquinone (PMID 22102590)
Ubiquinol-8 + Acceptor <=> Ubiquinone-1 + Reduced acceptor
a menaquinone + 4 Hydrogen ion + NADH => a menaquinol + NAD
4 Hydrogen ion + Menaquinone 8 + NADH => Menaquinol 8 + NAD + 3 Hydrogen ion

Metabolites:
2-Demethylmenaquinol 8; 2-Demethylmenaquinone 8; Hydrogen ion; Hydroquinone; Menaquinol 8; NAD; NADH; Quinone; Ubiquinol-1; Ubiquinol-8; Ubiquinone-1; Ubiquinone-8

Gene Ontology:
Function: catalytic activity; NADH dehydrogenase (quinone) activity; NADH dehydrogenase (ubiquinone) activity; NADH dehydrogenase activity; oxidoreductase activity; oxidoreductase activity, acting on NADH or NADPH
Process: metabolic process; oxidation reduction

References:
PMID 9278503, PMID 15919996, PMID 16738553, PMID 7690854, PMID 9205837

Protein: NADH-quinone oxidoreductase subunit A (nuoA, b2288, UniProt P0AFC3); also called NADH dehydrogenase I subunit A, NDH-1 subunit A, NUO1